An enzyme class
Reactions measured:
- 2 NADPH + 7-Cyano-7-deazaguanine <-> 2 NADP+ + 7-Aminomethyl-7-deazaguanine

EC 1.7.1.13, preQ1 synthase (SABIO-RK enzyme)
Other names: 7-aminomethyl-7-carbaguanine:NADP+ oxidoreductase; YkvM; QueF; preQ0 reductase; preQ0 oxidoreductase; 7-cyano-7-deazaguanine reductase; 7-aminomethyl-7-carbaguanine:NADP+ oxidoreductase; queuine synthase (incorrect as queuine is not the product); queuine:NADP+ oxidoreductase (incorrect as queuine is not the product)
Class: Oxidoreductases > Acting on other nitrogenous compounds as donors > With NAD or NADP as acceptor